Complement component C6 (C6, UniProt P13671)

Organism: Homo sapiens

Function:
Constituent of the membrane attack complex (MAC) that plays a key role in the innate and adaptive immune response by forming pores in the plasma membrane of target cells.

Reactions it takes part in:
C2a,C3b,C4b,C5b convertase + Complement component C6 => [C2a,C3b,C4b,C5b convertase:Complement component C6]
[C2a,C3b,C4b,C5b convertase:Complement component C6] + Complement component C8  => C2a,C3b,C4b Convertase + C5,C6,C7 convertase
[C2a,C3b,C4b,C5b convertase:Complement component C6] + Complement component C7 => C5,C6,C7 convertase + C2a,C3b,C4b Convertase

Regulation:
Complement component C6 activates (+) Complement C5b
[Properdin:Complement factor B-b:Complement C3b:Complement C5] activates (+) [Properdin:Complement C5b:Complement factor B-b:Complement C3b:Complement component C6]
Complement component C6 activates (+) [Properdin:Complement C5b:Complement factor B-b:Complement C3b:Complement component C6]
[Properdin:Complement C5b:Complement factor B-b:Complement C3b:Complement component C6] activates (+) [Complement C5b:Complement component C6:Complement component C7]
Complement component C7 activates (+) [Complement C5b:Complement component C6:Complement component C7]
[Complement C5b:Complement component C6:Complement component C7] activates (+) [Complement C5b:Complement component C6:Complement component C7:Complement component C8 ]
Complement component C8  activates (+) [Complement C5b:Complement component C6:Complement component C7:Complement component C8 ]
[Complement C5b:Complement component C6:Complement component C7:Complement component C8 ] activates (+) [Complement C5b:Complement component C6:Complement component C7:Complement component C8 :Complement component C9]
Complement component C9 activates (+) [Complement C5b:Complement component C6:Complement component C7:Complement component C8 :Complement component C9]